A KEGG ortholog group

Name of this ortholog: Autographiviridae DNA repair exonuclease
KEGG ortholog K27280
